Reaction: (5Z,8Z,11Z,14Z,17Z)-eicosapentaenoyl-CoA (MNXM1105681) + cholesterol (MNXM726122) = (5Z,8Z,11Z,14Z,17Z-eicosapentaenoyl)-cholesterol (MNXM45917) + CoA (MNXM727276)
Mass and charge balanced.
Compounds:
- (5Z,8Z,11Z,14Z,17Z)-eicosapentaenoyl-CoA (MNXM1105681; chebi:73862), C41H60N7O17P3S, charge -4, SMILES CC/C=C\C/C=C\C/C=C\C/C=C\C/C=C\CCCC(=O)SCCNC(=O)CCNC(=O)[C@H](O)C(C)(C)COP(=O)([O-])OP(=O)([O-])OC[C@H]1O[C@@H](N2C=NC3=C2N=CN=C3N)[C@H](O)[C@@H]1OP(=O)([O-])[O-]
- cholesterol (MNXM726122; chebi:16113), C27H46O, charge 0, SMILES CC(C)CCC[C@@H](C)[C@H]1CC[C@H]2[C@@H]3CC=C4C[C@@H](O)CC[C@]4(C)[C@H]3CC[C@]12C
- (5Z,8Z,11Z,14Z,17Z-eicosapentaenoyl)-cholesterol (MNXM45917; chebi:84969), C47H74O2, charge 0, SMILES CC/C=C\C/C=C\C/C=C\C/C=C\C/C=C\CCCC(=O)O[C@H]1CC[C@@]2(C)C(=CC[C@H]3[C@@H]4CC[C@H]([C@H](C)CCCC(C)C)[C@@]4(C)CC[C@@H]32)C1
- CoA (MNXM727276; chebi:57287), C21H32N7O16P3S, charge -4, SMILES CC(C)(COP(=O)([O-])OP(=O)([O-])OC[C@H]1O[C@@H](N2C=NC3=C2N=CN=C3N)[C@H](O)[C@@H]1OP(=O)([O-])[O-])[C@@H](O)C(=O)NCCC(=O)NCCS

The same reaction in each source database:
- BiGG: Coenzyme A + Cholest-5-En-3Beta-Yl (5Z,8Z,11Z,14Z,17Z-Eicosapentaenoate) = Chsterol c + Timnodonyl coenzyme A
- Rhea: (5Z,8Z,11Z,14Z,17Z)-eicosapentaenoyl-CoA + cholesterol = (5Z,8Z,11Z,14Z,17Z-eicosapentaenoyl)-cholesterol + CoA
- VMH: cholesterol + timnodonyl coenzyme A => Coenzyme A + Cholest-5-En-3Beta-Yl (5Z,8Z,11Z,14Z,17Z-Eicosapentaenoate)

Names: Acyl Coenzyme A:Cholesterol O-Acyltransferase

Source identifiers: BiGG HMR_3664, Rhea 46612, VMH HMR_3664
MetaNetX MNXR192444
